Network: Yersinia YpkA to LPA-GNAQ-RhoA signaling pathway
KEGG network element N01105, Homo sapiens
Type: Pathogen

## Definition
YpkA -| GNAQ

## Steps
1) YpkA (ypkA) inhibits GNAQ.

## Perturbants
- K23472 (YpkA)  ypkA; serine/threonine protein kinase YpkA

## Genes
- GNAQ; G protein subunit alpha q (GeneID 2776)

## Network maps
- Yersinia (nt06183)

## Pathways
- Yersinia infection (hsa05135)

## Diseases
- Plague (H00297)
- Yersiniosis (H00298)

## References
- Navarro L et al. Identification of a molecular target for the Yersinia protein kinase A. Mol Cell 26:465-77 (2007) doi:10.1016/j.molcel.2007.04.025
- Pha K et al. Regulation of Yersinia protein kinase A (YpkA) kinase activity by multisite autophosphorylation and identification of an N-terminal substrate-binding domain  in YpkA. J Biol Chem 289:26167-77 (2014) doi:10.1074/jbc.M114.601153
